TADA2A (transcriptional adaptor 2A)
Signalling relations curated in SPIKE. Organism: Homo sapiens.

- Member of: ATAC-type  (complex); ATAC-(p/CAF) (complex); PCAF (complex); STAGA (complex)
- Interacts with: FAM107A (Y2H) [PMID 16189514, 17145710]; HNF4A [PMID 9792714]; TADA3 (IP) [PMID 16189514]; PRPF40A (IP) [PMID 16713569]; HGS (IP) [PMID 16189514, 16713569]; TBP (IP) [PMID 16713569]; EXOC8 (IP) [PMID 16189514]